A compound

Properties
Formula: C40H48N4O2
Exact mass: 616.3777
Mol weight: 616.83

The compound described above: Calebassone
KEGG compound C09085
Also called: C-Calebassine

Cross-references
CAS: 7257-29-6
PubChem: 11277
KNApSAcK: C00001697
